Curated chemical-gene interactions, Comparative Toxicogenomics Database
Organism: Rattus norvegicus

Effects on cell and tissue processes:
- [[bisphenol A diglycidyl ether co-treated with Methylprednisolone] affects bone resorption] which results in increased abundance of the compound, in Femur (PMID 37659742)
- [Methylprednisolone affects bone resorption] which results in increased abundance of the compound, in Femur (PMID 37659742)
- [Vitamin K 2 results in increased negative regulation of collagen metabolic process] which results in decreased secretion of the compound, in Serum (PMID 30639440)
- [Cannabidiol results in increased negative regulation of response to wounding] which results in decreased secretion of the compound, in Serum (PMID 28479140)
- [Sodium Fluoride results in increased positive regulation of bone resorption] which results in increased secretion of the compound, in Serum (PMID 29447955)
- Alendronate inhibits the reaction [[Modafinil results in increased positive regulation of collagen catabolic process] which results in increased abundance of the compound], in Serum (PMID 29649498)
- [Modafinil results in increased positive regulation of collagen catabolic process] which results in increased abundance of the compound, in Serum (PMID 29649498)

Compound: collagen type I trimeric cross-linked peptide (MeSH C052929)
